MNXR193046: reaction in the MetaNetX namespace

Reaction: glutathione disulfide + methanethiol = glutathione + S-(methylsulfanyl)glutathione
Mass and charge balanced.
Compounds:
- glutathione disulfide (MNXM1371191; chebi:58297), C20H30N6O12S2, charge -2, SMILES [NH3+][C@@H](CCC(=O)N[C@@H](CSSC[C@H](NC(=O)CC[C@H]([NH3+])C(=O)[O-])C(=O)NCC(=O)[O-])C(=O)NCC(=O)[O-])C(=O)[O-]
- methanethiol (MNXM652; chebi:16007), CH4S, charge 0, SMILES [H]SC([H])([H])[H]
- glutathione (MNXM490899; chebi:57925), C10H16N3O6S, charge -1, SMILES [NH3+][C@@H](CCC(=O)N[C@@H](CS)C(=O)NCC(=O)[O-])C(=O)[O-]
- S-(methylsulfanyl)glutathione (MNXM746459; chebi:141468), C11H18N3O6S2, charge -1, SMILES CSSC[C@H](NC(=O)CC[C@H]([NH3+])C(=O)[O-])C(=O)NCC(=O)[O-]

The same reaction in each source database:
- MetaCyc RXN-21334: S-(methylsulfanyl)glutathione + glutathione => methanethiol + glutathione disulfide
